Type: chemical
Organism: Homo sapiens

Targets:
- [this chemical] up-regulates the activity of HTR1A by chemical activation. PMID 9760039, PMID 8935801
- [this chemical] up-regulates the activity of HTR1B by chemical activation. PMID 8935801
- [this chemical] up-regulates the activity of HTR1D by chemical activation. PMID 8935801
- [this chemical] up-regulates the activity of HTR1E by chemical activation. PMID 8935801
- [this chemical] down-regulates the activity of HRH1 by chemical inhibition. PMID 8935801

Regulator: (S,S)-asenapine
Identifier: CHEBI:71257